MNXR198805: glutaryl-CoA dehydrogenase (ETF)

Reaction: glutaryl-CoA (MNXM1104451) + FAD (MNXM1364149) + 3 H(+) (MNXM1) = FADH2 (MNXM1105762) + but-2-enoyl-CoA (MNXM1363935) + CO2 (MNXM13)
Mass and charge balanced.
EC numbers: 1.3.8.6 (glutaryl-CoA dehydrogenase (ETF))

The same reaction in each source database:
- SABIO-RK 2417: FAD + Glutaryl-CoA = CO2 + Crotonoyl-CoA + FADH2
